Text mining of the figure suggests these Homo sapiens genes: TRPM1, MITF, TYRP1

Caption: Diagram of the calcium regulatory mechanism. Calcium ions regulate intracellular calcium concentrations through interactions with relevant receptors on the cell membrane, thereby enhancing tyrosinase activity and triggering melanin transfer. Within the Wnt/Ca2+ pathway, Wnt ligands undergo a series of reactions to generate Ca2+/calmodulin complexes, exposing the nuclear localisation sequence of the nuclear factor of activated T cells (NFAT) transcription factor. This facilitates its translocation to the cell nucleus, where it modulates the expression of genes associated with melanin synthesis. Data from Xu [88]. Created with BioGDP.com [111]
Paper: Regulatory mechanisms of nutritional factors on melanin deposition in Taihe Silky Fowls: review. Langlang Fu, et al. Anim Biosci. 2026 Jun;39(6). PMC13243921, F7
Pathway figure: Calcium regulatory mechanism
